Reaction: CMP + GD1a = GM1 + CMP-N-acetylneuraminate
Not balanced or not checked.

The same reaction in each source database:
- KEGG: CMP-N-acetylneuraminate + GM1 <=> CMP + GD1a

Names: beta-D-galactosyl-(1->3)-N-acetyl-beta-D-galactosaminide alpha-2,3-sialyltransferase
EC numbers: 2.4.3.2 (beta-D-galactosyl-(1->3)-N-acetyl-beta-D-galactosaminide alpha-2,3-sialyltransferase)
Source identifiers: KEGG R05942
MetaNetX MNXR148874
